Pathway figure: p53 pathway- In a normal cell, p53 is inactivated by its negative regulator, mdm2
Paper: Apoptosis and genes involved in oral cancer - a comprehensive review. Ruby Dwivedi, et al. Oncol Rev. 2020 Jul 6;14(2):472. PMC7365992, F5
Text mining of the figure suggests these Homo sapiens genes: TP53, MDM2

Caption: p53 pathway- In a normal cell, p53 is inactivated by its negative regulator, mdm2. Upon DNA damage or other stresses, various pathways will lead to the dissociation of the p53 and mdm2 complex. Once activated, p53 will induce a cell cycle arrest to allow either repair - survival of the cell or apoptosis to discard the damaged cell.
